Caption: Suggested mechanisms of Bisphenol A impairing decidualization. Exposure to BPA leads to downregulation of steroidogenic acute regulatory protein (StAR) and cP450 expression in theca and granulosa cells. This downregulation hinders the transport of cholesterol into the mitochondria for conversion into pregnenolone, thereby disrupting the E2 biosynthetic pathway and impairing the normal function of the HPG axis
Paper: Endocrine disruptor chemicals exposure and female fertility declining: from pathophysiology to epigenetic risks. Sophian Tricotteaux-Zarqaoui, et al. Front Public Health. 2024;12(NA). PMC11672798, F2
Pathway figure: Suggested mechanisms of Bisphenol A impairing decidualization
